Pathway: Aldosterone-regulated sodium reabsorption - Homo sapiens (human)
KEGG pathway hsa04960
Organism: Homo sapiens (human) (Eukaryotes > Animals > Mammals > Primates)
Class: Organismal Systems > Excretory system

Sodium transport across the tight epithelia of Na+ reabsorbing tissues such as the distal part of the kidney nephron and colon is the major factor determining total-body Na+ levels, and thus, long-term blood pressure. Aldosterone plays a major role in sodium and potassium metabolism by binding to epithelial mineralocorticoid receptors (MR) in the renal collecting duct cells localized in the distal nephron, promoting sodium resorption and potassium excretion. Aldosterone enters a target cell and binds MR, which translocates into the nucleus and regulates gene transcription. Activation of MR leads to increased expression of Sgk-1, which phosphorylates Nedd4-2, an ubiquitin-ligase which targets ENAC to proteosomal degradation. Phosphorylated Nedd4-2 dissociates from ENAC, increasing its apical membrane abundance. Activation of MR also leads to increased expression of Na+/K+-ATPase, thus causing a net increase in sodium uptake from the renal filtrate. The specificity of MR for aldosterone is provided by 11beta-HSD2 by the rapid conversion of cortisol to cortisone in renal cortical collecting duct cells. Recently, besides genomic effects mediated by activated MR, rapid aldosterone actions that are independent of translation and transcription have been documented.

Interactions and regulation
- Cortisol changes state to Cortisone.
- Cortisol activates NR3C2.
- NR3C2 induces expression of SCNN1A/SCNN1B/SCNN1G, SGK1, KRAS, FXYD4 and ATP1B4 group (ATP1B4, ATP1A1, ATP1A2, ATP1A3, ATP1A4, ATP1B1, ATP1B2, ATP1B3, FXYD2).
- SGK1 activates KCNJ1.
- SGK1 inhibits NEDD4L by phosphorylation.
- NEDD4L ubiquitinates SCNN1A/SCNN1B/SCNN1G.
- KRAS indirectly activates PIK3CA group (PIK3CA, PIK3CB, PIK3CD, PIK3R1, PIK3R2, PIK3R3).
- PIK3CA group activates Phosphatidylinositol-3,4,5-trisphosphate.
- Phosphatidylinositol-3,4,5-trisphosphate activates PDPK1.
- PDPK1 activates SGK1 by phosphorylation.
- Aldosterone activates NR3C2.
- SFN binds NEDD4L.
- INS activates INSR.
- INSR activates IRS1.
- IRS1 activates PIK3CA group.
- IGF1 activates INSR.

Genes
- P3R3URF-PIK3R3 (110117499): P3R3URF-PIK3R3 readthrough [K02649]
- NEDD4L (23327): NEDD4 like E3 ubiquitin protein ligase [K13305; EC 2.3.2.26]
- ATP1B4 (23439): ATPase Na+/K+ transporting family member beta 4 [K01540]
- SFN (2810): stratifin [K06644]
- HSD11B2 (3291): hydroxysteroid 11-beta dehydrogenase 2 [K00071; EC 1.1.1.-]
- IGF1 (3479): insulin like growth factor 1 [K05459]
- INS (3630): insulin [K04526]
- INSR (3643): insulin receptor [K04527; EC 2.7.10.1]
- IRS1 (3667): insulin receptor substrate 1 [K16172]
- KCNJ1 (3758): potassium inwardly rectifying channel subfamily J member 1 [K04995]
- KRAS (3845): KRAS proto-oncogene, GTPase [K07827]
- NR3C2 (4306): nuclear receptor subfamily 3 group C member 2 [K08555]
- ATP1A1 (476): ATPase Na+/K+ transporting subunit alpha 1 [K01539; EC 7.2.2.13]
- ATP1A2 (477): ATPase Na+/K+ transporting subunit alpha 2 [K01539; EC 7.2.2.13]
- ATP1A3 (478): ATPase Na+/K+ transporting subunit alpha 3 [K01539; EC 7.2.2.13]
- ATP1A4 (480): ATPase Na+/K+ transporting subunit alpha 4 [K01539; EC 7.2.2.13]
- ATP1B1 (481): ATPase Na+/K+ transporting subunit beta 1 [K01540]
- ATP1B2 (482): ATPase Na+/K+ transporting subunit beta 2 [K01540]
- ATP1B3 (483): ATPase Na+/K+ transporting subunit beta 3 [K01540]
- FXYD2 (486): FXYD domain containing ion transport regulator 2 [K01538]
- PDPK1 (5170): 3-phosphoinositide dependent protein kinase 1 [K06276; EC 2.7.11.1]
- PIK3CA (5290): phosphatidylinositol-4,5-bisphosphate 3-kinase catalytic subunit alpha [K00922; EC 2.7.1.153]
- PIK3CB (5291): phosphatidylinositol-4,5-bisphosphate 3-kinase catalytic subunit beta [K00922; EC 2.7.1.153]
- PIK3CD (5293): phosphatidylinositol-4,5-bisphosphate 3-kinase catalytic subunit delta [K00922; EC 2.7.1.153]
- PIK3R1 (5295): phosphoinositide-3-kinase regulatory subunit 1 [K02649]
- PIK3R2 (5296): phosphoinositide-3-kinase regulatory subunit 2 [K02649]
- FXYD4 (53828): FXYD domain containing ion transport regulator 4 [K13359]
- PRKCA (5578): protein kinase C alpha [K02677; EC 2.7.11.13]
- PRKCB (5579): protein kinase C beta [K02677, K19662; EC 2.7.11.13, 2.7.11.13]
- PRKCG (5582): protein kinase C gamma [K02677, K19663; EC 2.7.11.13, 2.7.11.13]
- MAPK1 (5594): mitogen-activated protein kinase 1 [K04371; EC 2.7.11.24]
- MAPK3 (5595): mitogen-activated protein kinase 3 [K04371; EC 2.7.11.24]
- SCNN1A (6337): sodium channel epithelial 1 subunit alpha [K04824]
- SCNN1B (6338): sodium channel epithelial 1 subunit beta [K04825]
- SCNN1G (6340): sodium channel epithelial 1 subunit gamma [K04827]
- SGK1 (6446): serum/glucocorticoid regulated kinase 1 [K13302; EC 2.7.11.1]
- PIK3R3 (8503): phosphoinositide-3-kinase regulatory subunit 3 [K02649]
- NHERF2 (9351): NHERF family PDZ scaffold protein 2 [K13358]

Compounds on the reference map, across all species
Potassium cation; 3',5'-Cyclic AMP; Cl-; Cortisol; Cortisone; Sodium cation; Aldosterone; Phosphatidylinositol-3,4,5-trisphosphate

Drugs
- Triamterene (JP19/USP/INN); Spironolactone (JP19/USP/INN); Amiloride hydrochloride (USP); Fludrocortisone acetate (JP19/USP); Eplerenone (JP19/USAN/INN); Canrenoate potassium (USAN); Canrenone (USAN); Desoxycorticosterone acetate (USP); Desoxycorticosterone pivalate (USP); Dicirenone (USAN); Mexrenoate potassium (USAN); Prorenoate potassium (USAN/INN); Spiroxasone (USAN/INN); Amiloride (INN); Desoxycortone (INN); Fludrocortisone (INN); Aldosterone (INN); Finerenone (JAN/USAN/INN); Esaxerenone (JAN/INN); Miricorilant (USAN/INN); Idrevloride (USAN); Balcinrenone (JAN/USAN/INN)

Related pathways
- Steroid hormone biosynthesis; Ubiquitin mediated proteolysis; Tight junction

References
- Connell JM and Davies E. The new biology of aldosterone. J Endocrinol 186:1-20 (2005) doi:10.1677/joe.1.06017
- Booth RE et al. Aldosterone. Adv Physiol Educ 26:8-20 (2002) doi:10.1152/advan.00123.2015
- Lee IH et al. Regulation of epithelial Na+ channels by aldosterone: role of Sgk1. Clin Exp Pharmacol Physiol 35:235-41 (2008) doi:10.1111/j.1440-1681.2007.04844.x
- Viengchareun S et al. The mineralocorticoid receptor: insights into its molecular and (patho)physiological biology. Nucl Recept Signal 5:e012 (2007) doi:10.1621/nrs.05012
- Fuller PJ and Young MJ. Mechanisms of mineralocorticoid action. Hypertension 46:1227-35 (2005) doi:10.1161/01.HYP.0000193502.77417.17
- Verrey F et al. SGK1: aldosterone-induced relay of Na+ transport regulation in distal kidney nephron cells. Cell Physiol Biochem 13:21-8 (2003) doi:10.1159/000070246
- Pearce D and Kleyman TR. Salt, sodium channels, and SGK1. J Clin Invest 117:592-5 (2007) doi:10.1172/JCI31538
- Grossmann C and Gekle M. New aspects of rapid aldosterone signaling. Mol Cell Endocrinol 308:53-62 (2009) doi:10.1016/j.mce.2009.02.005
- Vallon V et al. Role of Sgk1 in salt and potassium homeostasis. Am J Physiol Regul Integr Comp Physiol 288:R4-10 (2005) doi:10.1152/ajpregu.00369.2004
- Rogerson FM et al. Dissecting mineralocorticoid receptor structure and function. J Steroid Biochem Mol Biol 85:389-96 (2003) doi:10.1016/S0960-0760(03)00200-0
- Wang J et al. SGK integrates insulin and mineralocorticoid regulation of epithelial sodium transport. Am J Physiol Renal Physiol 280:F303-13 (2001) doi:10.1152/ajprenal.2001.280.2.F303
- Good DW. Nongenomic actions of aldosterone on the renal tubule. Hypertension 49:728-39 (2007) doi:10.1161/01.HYP.0000259797.48382.b2
